A compound

Properties:
Formula: C12H22N2O8
Exact mass: 322.1376
Mol weight: 322.3117

Reactions:
2'-Deamino-2'-hydroxyneamine + 2-Oxoglutarate <=> this compound + L-Glutamate (R10094, EC 2.6.1.94)
2'-Deamino-2'-hydroxyparomamine + Oxygen <=> this compound + Hydrogen peroxide (R10207, EC 1.1.3.-)

Pathways:
Neomycin, kanamycin and gentamicin biosynthesis (map00524)
Biosynthesis of secondary metabolites (map01110)

Name of this compound: 2'-Deamino-2'-hydroxy-6'-dehydroparomamine
KEGG compound C20351

Cross-references:
PubChem: 163312089
